Organism: Photorhabdus laumondii subsp. laumondii (strain DSM 15139 / CIP 105565 / TT01) (Photorhabdus luminescens subsp. laumondii)

Sub-pathway: pyridoxal 5'-phosphate from pyridoxal
Step 1 of 1: Pyridoxal kinase PdxY, gene pdxY (plu2595), UniProt Q7N3W7, EC 2.7.1.35
  pyridoxal + ATP = pyridoxal 5'-phosphate + ADP + H(+) [RHEA:10224]
  Cofactors: Mg(2+)
  Function: Pyridoxal kinase involved in the salvage pathway of pyridoxal 5'-phosphate (PLP). Catalyzes the phosphorylation of pyridoxal to PLP.
  Evidence for the pathway: by sequence model

Sub-pathway: pyridoxal 5'-phosphate from pyridoxamine 5'-phosphate
Step 1 of 1: Pyridoxine/pyridoxamine 5'-phosphate oxidase, gene pdxH (plu2597), UniProt Q7N3W5, EC 1.4.3.5
  pyridoxamine 5'-phosphate + O2 + H2O = pyridoxal 5'-phosphate + H2O2 + NH4(+) [RHEA:15817]
  pyridoxine 5'-phosphate + O2 = pyridoxal 5'-phosphate + H2O2 [RHEA:15149]
  Cofactors: FMN
  Evidence for the pathway: by sequence model

Sub-pathway: pyridoxal 5'-phosphate from pyridoxine 5'-phosphate
Step 1 of 1: Pyridoxine/pyridoxamine 5'-phosphate oxidase, gene pdxH (plu2597), UniProt Q7N3W5, EC 1.4.3.5
  pyridoxamine 5'-phosphate + O2 + H2O = pyridoxal 5'-phosphate + H2O2 + NH4(+) [RHEA:15817]
  pyridoxine 5'-phosphate + O2 = pyridoxal 5'-phosphate + H2O2 [RHEA:15149]
  Cofactors: FMN
  Evidence for the pathway: by sequence model

Pathway: pyridoxal 5'-phosphate salvage (cofactor metabolism) in Photorhabdus laumondii subsp. laumondii (strain DSM 15139 / CIP 105565 / TT01) (Photorhabdus luminescens subsp. laumondii).
